# hypertension

Organism: Rattus norvegicus
Source: PhosphoSitePlus disease-associated sites

Proteins with increased modification (1):
- Grin2b (glutamate ionotropic receptor NMDA type subunit 2B): S1303-p increased (increased phosphorylation in the hypothalamic paraventricular nucleus (PVN), but not in the hippocampus and frontal cortex,); PMID 28972129
